Pathway figure: Herpes Simplex Virus Type 1 Single Strand DNA Binding Protein and Helicase/Primase Complex Disable Cellular ATR Signaling
Paper: Herpes Simplex Virus Type 1 Single Strand DNA Binding Protein and Helicase/Primase Complex Disable Cellular ATR Signaling. Kareem N. Mohni, et al. PLoS Pathog. 2013 Oct;9(10):e1003652. PMC3789782, F1
Text mining of the figure suggests these Homo sapiens genes: TOPBP1, ATR, RAD17, ATRIP

Caption: The ssDNA at sites of damage is coated by Replication protein A (RPA) and recruits ATR through a direct interaction with the ATR interacting protein (ATRIP). This RPA coated ssDNA also promotes the loading of the 9-1-1 (Rad9-Rad1-Hus1) checkpoint clamp by Rad17 onto the junction of the ss/dsDNA. TopBP1 is recruited via an interaction with the phosphorylated C-terminal tail of Rad9. TopBP1 then activates ATR kinase activity resulting in phosphorylation of Chk1, which is promoted by Claspin.
